EC 7.5.2 (BRENDA)
MetaCyc pathways: Escherichia coli serotype O:52 O antigen biosynthesis; Escherichia coli serotype O:8 O antigen biosynthesis; Escherichia coli serotype O:9 O antigen biosynthesis; Escherichia coli serotype O:9a O antigen biosynthesis; H. pylori 26695 O-antigen biosynthesis; erythritol degradation I; mycolate biosynthesis; protein N-glycosylation (Methanococcus voltae); protein N-glycosylation (bacterial); protein O-glycosylation (Neisseria)